Pathway figure: SMO in cancer
Paper: The Role of Smoothened in Cancer. Kuo-Shyang Jeng, et al. Int J Mol Sci. 2020 Sep;21(18):6863. PMC7555769, Figure 3
Automatic matches of the figure's words to Homo sapiens gene names (unchecked): SMO, MMP2, MMP9, BMP4, CCNI, RHO, CD4, BCL2

Caption: SMO in cancer. Major Hedgehog signaling pathway molecules, HH ligands, Patched, SMO and GLI, are labeled in color. SMO inhibitors include vismodegib (GDC-0449), cyclopamine, TAK-441, etc. Molecules (MMP2, Rho, FoxF1, Bcl2, NFKB, etc.) interact with Hedgehog molecules; the direct interactions between molecules are shown with solid lines and the indirect relationships between molecules are shown with dotted lines. The figure was plotted using Ingenuity Pathway Analysis software.
